Tcam1 (MGI:MGI:1923120)
Organism: Mus musculus
Type: Gene Ontology causal activity model

Annotated activities:
- Tcam1 acts causally upstream of or within cell-cell adhesion [sequence orthology: PMID 11195349]
Other statements:
- Tcam1 (located in plasma membrane) [sequence orthology: PMID 11195349]